MNXR145205: 3-Hydroxy-2-methylpropanoate:NAD+ oxidoreductase

Reaction: NADH (MNXM10) + (S)-2-methyl-3-oxopropanoate (MNXM1105058) = (S)-3-Hydroxyisobutyrate (MNXM726872) + NAD(+) (MNXM8)
Not balanced or not checked.
Compounds:
- NADH (MNXM10; chebi:57945), C21H27N7O14P2, charge -2, SMILES NC(=O)C1=CN([C@@H]2O[C@H](COP(=O)([O-])OP(=O)([O-])OC[C@H]3O[C@@H](N4C=NC5=C4N=CN=C5N)[C@H](O)[C@@H]3O)[C@@H](O)[C@H]2O)C=CC1
- (S)-2-methyl-3-oxopropanoate (MNXM1105058; chebi:62413), C4H5O3, charge -1, SMILES C[C@@H](C=O)C(=O)[O-]
- (S)-3-Hydroxyisobutyrate (MNXM726872; biggM:3hib)
- NAD(+) (MNXM8; chebi:57540), C21H26N7O14P2, charge -1, SMILES NC(=O)C1=CC=C[N+]([C@@H]2O[C@H](COP(=O)([O-])OP(=O)([O-])OC[C@H]3O[C@@H](N4C=NC5=C4N=CN=C5N)[C@H](O)[C@@H]3O)[C@@H](O)[C@H]2O)=C1
EC numbers: 1.1.1.31 (3-hydroxyisobutyrate dehydrogenase); 1.1.1.35 (3-hydroxyacyl-CoA dehydrogenase)

The same reaction in each source database:
- BiGG HMNO (3-Hydroxy-2-methylpropanoate:NAD+ oxidoreductase): H+ + Nicotinamide adenine dinucleotide - reduced + (S)-Methylmalonate semialdehyde = Nicotinamide adenine dinucleotide + (S)-3-Hydroxyisobutyrate
